The OMD-induced regulation in hDPSCs upon LPS stimulation
Osteomodulin modulates the inflammatory responses via the interleukin-1 receptor 1/nuclear factor-κB signaling pathway in dental pulpitis. Yueyi Yang, et al. Int J Oral Sci. 2025;17(NA). PMC12104430, F7

Schematic illustration of the OMD-induced regulation in hDPSCs upon LPS stimulation. OMD suppressed the LPS-induced inflammatory process, decreasing the secretion of proinflammatory factors and the activation of NLRP3 inflammasome. OMD may interact with the membrane receptor of IL1R1 and inhibit the NF-κB signaling pathway to exert a protective role during pulpal inflammation

Possible Homo sapiens genes, matched automatically to the figure's text: OMD, IL1R1, NLRP3, TNF
